Cytochrome b (gene cytb, UniProt Q85UJ1, BMDBP01423)

Organism: Bos taurus
Type: enzyme
General function: Energy production and conversion
Specific function: Component of the ubiquinol-cytochrome c reductase complex (complex III or cytochrome b-c1 complex) that is part of the mitochondrial respiratory chain. The b-c1 complex mediates electron transfer from ubiquinol to cytochrome c. Contributes to the generation of a proton gradient across the mitochondrial membrane that is then used for ATP synthesis.

Associated metabolites
Heme